starch degradation II

Organisms with evidence: Arabidopsis thaliana, Hordeum vulgare, Chlamydomonas reinhardtii, Solanum tuberosum
Source: MetaCyc

Steps:
1. starch + ATP + H2O => a 6-phosphogluco-amylopectin + AMP + phosphate (EC 2.7.9.4; RXN-12203)
   enzyme: starch, water dikinase [Arabidopsis thaliana], encoded by GWD (At1g10760); located in chloroplast
2. a 6-phosphogluco-amylopectin + ATP + H2O => a 6-phosphogluco-3-phosphogluco-amylopectin + AMP + phosphate (EC 2.7.9.5; RXN-12204)
   enzyme: 6-phosphoglucan starch, water dikinase [Arabidopsis thaliana], encoded by PWD (At5g26570); located in chloroplast
3. a 6-phosphogluco-3-phosphogluco-amylopectin + H2O => an exposed unphosphorylated, unbranched malto-oligosaccharide tail on amylopectin + phosphate (EC 3.1.3.-; RXN-12277)
   enzyme: 6-phosophogluco-3-phosphogluco-starch phosphatase [Arabidopsis thaliana], encoded by SEX4 (At3g52180)
4. a 6-phosphogluco-amylopectin + H2O => an exposed unphosphorylated, unbranched malto-oligosaccharide tail on amylopectin + phosphate (EC 3.1.3.-; RXN-12276)
   enzyme: 6-phosophogluco-starch phosphatase [Arabidopsis thaliana], encoded by SEX4 (At3g52180)
   follows step 1
5. an exposed unphosphorylated, unbranched malto-oligosaccharide tail on amylopectin + H2O => maltose + an exposed unphosphorylated, (α-1,6)-branched malto-oligosaccharide tail on amylopectin (EC 3.2.1.2; RXN-12279)
   enzyme: 1,4-α-D-glucan maltohydrolase [Arabidopsis thaliana], encoded by BAM3 (At4g17090); located in chloroplast stroma
   follows step 3
6. a linear malto-oligosaccharide + H2O => a linear malto-oligosaccharide + maltose (EC 3.2.1.2; RXN-12384)
   enzyme: 1,4-α-D-glucan maltohydrolase [Arabidopsis thaliana], encoded by BAM3 (At4g17090); located in chloroplast stroma
   enzyme: β-amylase [Hordeum vulgare], encoded by BMY1 (Q84T19)
   follows step 7
7. an exposed unphosphorylated, (α-1,6)-branched malto-oligosaccharide tail on amylopectin + H2O => amylopectin + a linear malto-oligosaccharide (EC 3.2.1.68; RXN-12280)
   enzyme: isoamylase [Arabidopsis thaliana], encoded by ISA3 (At4g09020); located in chloroplast
   follows step 5
8. an exposed unphosphorylated, unbranched malto-oligosaccharide tail on amylopectin + H2O => amylopectin + maltose (EC 3.2.1.2; RXN-12278)
   enzyme: 1,4-a-D-glucan maltohydrolase [Arabidopsis thaliana], encoded by BAM3 (At4g17090); located in chloroplast stroma
   follows step 3, 4
9. a glucan + maltotriose <=> a glucan + D-glucopyranose (EC 2.4.1.25; RXN-12391)
   enzyme: maltotriose α-1,4-D-glucanotransferase, gene not recorded
   enzyme: 4-α-glucanotransferase [Chlamydomonas reinhardtii], encoded by DPE1 (Q9FDV9); located in plastid
   enzyme: maltotriose α-1,4-glucanotransferase [Arabidopsis thaliana], encoded by DPE1 (At5g64860)
   enzyme: maltotriose alpha-1,4-glucanotransferase [Solanum tuberosum], encoded by DPE1
   follows step 6

Genes (7): GWD, PWD, SEX4, BAM3, BMY1, ISA3, DPE1

Identifier: PWY-6724
Synonyms: starch mobilization in chloroplast stroma; transitory starch degradation in chloroplast stroma; starch degradation in chloroplast stroma
Pathway class: Starch Degradation
Linked pathways: starch -> starch biosynthesis; D-GLUCOSE -> to cytosol -> sucrose biosynthesis I (from photosynthesis)
Expected taxonomic range: Viridiplantae
